Histidine metabolism in an organism that the file does not name
Subsystem of OptFlux repository model iCM925, a genome-scale metabolic model of an organism that the file does not name. It holds 11 reactions and 13 genes.

1. ATP phosphoribosyltransferase (ATPPRT), EC 2.4.2.17
   ppi + prbatp ⇌ atp + prpp  (cytoplasm)
   Genes: Cbei_1315 or Cbei_1316

2. Phosphoribosyl-ATP pyrophosphatase (PRATPP), EC 3.6.1.31
   h2o + prbatp → h + ppi + prbamp  (cytoplasm)
   Genes: Cbei_1324

3. Phosphoribosyl-AMP cyclohydrolase (PRAMPC), EC 3.5.4.19
   h2o + prbamp → prfp  (cytoplasm)
   Genes: Cbei_1323

4. 1-(5-phosphoribosyl)-5-[(5-phosphoribosylamino)methylideneamino)imidazole-4-carboxamide isomerase (PRMICI), EC 5.3.1.16
   prfp → prlp  (cytoplasm)
   Genes: Cbei_1321

5. Imidazole-glycerol-3-phosphate synthase (IG3PS), EC 2.4.2.-, 4.1.3.-, 4.3.2.
   gln-L + prlp → aicar + eig3p + glu-L + h  (cytoplasm)
   Genes: Cbei_1320 or Cbei_1322

6. Imidazoleglycerol-phosphate dehydratase (IGPDH), EC 4.2.1.19
   eig3p → h2o + imacp  (cytoplasm)
   Genes: Cbei_1319

7. Histidinol-phosphate transaminase (HSTPT), EC 2.6.1.9
   glu-L + imacp → akg + hisp  (cytoplasm)
   Genes: Cbei_1318 or Cbei_1812

8. Histidinol-phosphatase (HISTP), EC 3.1.3.15
   h2o + hisp → histd + pi  (cytoplasm)
   Genes: Cbei_0975 or Cbei_2106

9. Histidinol dehydrogenase (HISTD), EC 1.1.1.23
   h2o + histd + 2 nad → 3 h + his-L + 2 nadh  (cytoplasm)
   Genes: Cbei_1317

10. HISTOR
   histd + nad → 3 h + histdal + nadh  (cytoplasm)
   Genes: Cbei_1317

11. HISTDOR
   h2o + histdal + nad → his-L + nadh  (cytoplasm)
   Genes: Cbei_1317

Genes: Cbei_1315, Cbei_1316, Cbei_1317, Cbei_0975, Cbei_2106, Cbei_1318, Cbei_1812, Cbei_1320, Cbei_1322, Cbei_1319, Cbei_1323, Cbei_1324, Cbei_1321